MNXR182923: L-alanyl-tRNA(Ala):phosphatidylglycerol alanyltransferase

Reaction: Phosphatidylglycerol (MNXM725992) + L-Alanyl-tRNA (MNXM741305) = a 1,2-diacyl-sn-glycero-3-phospho-1'-(3'-O-L-alanyl)-sn-glycerol (MNXM730780) + a tRNAAla (MNXM89576)
Not balanced or not checked.
Compounds:
- Phosphatidylglycerol (MNXM725992; seedM:cpd11652), C8H12O10P*2, charge -1, SMILES [*]C(=O)OC[C@H](COP(=O)([O-])OC[C@@H](O)CO)OC([*])=O
- L-Alanyl-tRNA (MNXM741305; seedM:cpd11770)
- a 1,2-diacyl-sn-glycero-3-phospho-1'-(3'-O-L-alanyl)-sn-glycerol (MNXM730780; chebi:75793), C11H18NO11P*2, charge 0, SMILES [*]C(=O)OC[C@H](COP(=O)([O-])OC[C@@H](O)COC(=O)[C@H](C)[NH3+])OC([*])=O
- a tRNAAla (MNXM89576; metacycM:ALA-tRNAs), C28H34N11O21P3*, charge -3, SMILES [*]OP(=O)([O-])OC[C@H]1O[C@@H](N2C=CC(N)=NC2=O)[C@H](O)[C@@H]1OP(=O)([O-])OC[C@H]1O[C@@H](N2C=CC(N)=NC2=O)[C@H](O)[C@@H]1OP(=O)([O-])OC[C@H]1O[C@@H](N2C=NC3=C(N)N=CN=C32)[C@H](O)[C@@H]1O

The same reaction in each source database:
- ModelSEED rxn39375 (L-alanyl-tRNA(Ala):phosphatidylglycerol alanyltransferase): Phosphatidylglycerol + L-Alanyl-tRNA = 3-O-L-Alanyl-1-O-phosphatidylglycerol + tRNA(Ala)
